Pathway figure: A diagram of tetrahydrofolate (THF)-dependent methionine transmethylation and glutathione synthesis
Paper: Abnormal transmethylation/transsulfuration metabolism and DNA hypomethylation among parents of children with autism. S. Jill James, et al. J Autism Dev Disord. ;38(10):1966-1975. PMC2584168, F1

Caption: A diagram of tetrahydrofolate (THF)-dependent methionine transmethylation and glutathione synthesis. The methionine cycle (transmethylation) involves the regeneration of methionine from homocysteine via the B12-dependent transfer of a methyl group from 5-methyl-tetrahydrofolate (5-CH3THF) via the methionine synthase (MS) reaction. Methionine is then activated to S-adenosylmethionine (SAM), the methyl donor for multiple cellular methyltransferase (MTase) reactions and the methylation of essential molecules such as DNA, RNA, proteins, phospholipids, creatine, and neurotransmittors. The transfer of the methyl group from SAM results in the demethylated product S-adenosylhomocysteine (SAH). The reversible hydrolysis of SAH to homocysteine and adenosine by the SAH hydrolase (SAHH) reaction completes the methionine cycle. Homocysteine can then be either remethylated to methionine or irreversibly removed from the methionine cycle by cystathionine beta synthase (CBS). This is a one-way reaction that permanently removes homocysteine from the methionine cycle and initiates the transsulfuration pathway for the synthesis of cysteine and glutathione. Glutathione is shown in its active reduced form (GSH) and inactive oxidized disulfide form (GSSG).
